aminocarboxymuconate-semialdehyde decarboxylase
Rhea reaction RHEA:16557

Enzyme classification: EC 4.1.1.45, aminocarboxymuconate-semialdehyde decarboxylase
Equation: (2Z,4Z)-2-amino-3-carboxymuconate 6-semialdehyde + H(+) = 2-aminomuconate 6-semialdehyde + CO2
Participants:
- (2Z,4Z)-2-amino-3-carboxymuconate 6-semialdehyde [cis,cis-2-ammonio-3-(3-oxoprop-1-enyl)but-2-enedioate(1−)]: CHEBI:77612; formula C7H6NO5, charge -1; SMILES [NH3+]/C(C(=O)[O-])=C(/C=C\C=O)C(=O)[O-]
- H(+) [hydron]: CHEBI:15378; formula H, charge 1; SMILES [H+]
- 2-aminomuconate 6-semialdehyde [2-aminomuconic 6-semialdehyde zwitterion]: CHEBI:77634; formula C6H7NO3, charge 0; SMILES [NH3+]/C(=C/C=C\C=O)C(=O)[O-]
- CO2 [carbon dioxide]: CHEBI:16526; formula CO2, charge 0; SMILES O=C=O
Reaction SMILES (left to right): [NH3+]/C(C(=O)[O-])=C(/C=C\C=O)C(=O)[O-].[H+]>>[H]C(=O)/C=C\C=C(\[NH3+])C(=O)[O-].O=C=O
Status: approved, chemically balanced.
Gene Ontology function: GO:0001760 aminocarboxymuconate-semialdehyde decarboxylase activity
Cross-references: MetaCyc AMINO-CARBOXYMUCONATE-SEMIALDEHYDE-RXN; Reactome R-HSA-71223.4; KEGG R04323

Enzymes curated in Swiss-Prot (8 proteins, 8 organisms):
- Homo sapiens (Human): ACMSD, 2-amino-3-carboxymuconate-6-semialdehyde decarboxylase (Q8TDX5; physiological direction left-to-right; experimental; PMID:12140278, PMID:19843166, PMID:25392945)
- Rattus norvegicus (Rat): Acmsd, 2-amino-3-carboxymuconate-6-semialdehyde decarboxylase (Q8R5M5; physiological direction left-to-right; experimental; PMID:11802786)
- Bos taurus (Bovine): ACMSD, 2-amino-3-carboxymuconate-6-semialdehyde decarboxylase (Q0II68; physiological direction left-to-right; by similarity)
- Caenorhabditis elegans: acsd-1, 2-amino-3-carboxymuconate-6-semialdehyde decarboxylase (Q8T8B9; physiological direction left-to-right; by similarity)
- Dictyostelium discoideum (Social amoeba): acmsd, 2-amino-3-carboxymuconate-6-semialdehyde decarboxylase (Q54LN9; physiological direction left-to-right; by similarity)
- Mus musculus (Mouse): Acmsd, 2-amino-3-carboxymuconate-6-semialdehyde decarboxylase (Q8R519; physiological direction left-to-right; by similarity)
- Pseudomonas fluorescens: nbaD, 2-amino-3-carboxymuconate-6-semialdehyde decarboxylase (Q83V25; physiological direction left-to-right; curator inference; PMID:12620844, PMID:16131206, PMID:16716073, PMID:16939194, PMID:22746257, PMID:24019523, PMID:39395800)
- Sus scrofa (Pig): ACMSD, 2-amino-3-carboxymuconate-6-semialdehyde decarboxylase (P83662; physiological direction left-to-right; by similarity)

Literature: PMID:12140278, PMID:39395800
